# (GlcA)1 (LRha)1 (Man)1
KEGG glycan G08471

## Properties
  Mass: 502.4
  Composition: (GlcA)1 (LRha)1 (Man)1

## Cross-references
  CCSD
  GlyTouCan: G64492VM
  JCGGDB: JCGG-STR014015
